HADHB: pathway-derived functional interactions
Reactome functional interaction network. Organism: Homo sapiens.

- HADHB is acted on by [expression control] HNF4A.
- HADHB is functionally linked, without direction, to [same complex] HADHA.
- HADHB is functionally linked, without direction, to [same reaction] ACADL.